MmpE-Product (cpd36587) in ModelSEED biochemistry

formula C31H54N3O14PR2S, charge 0; SMILES *[NH2+][C@@H](COP(=O)([O-])OCC(C)(C)[C@@H](O)C(=O)NCCC(=O)NCCSC(=O)/C=C(\C)C[C@H](O)[C@H](O)[C@H](O)[C@H](C)CC1OC1[C@@H](C)[C@H](C)O)C(*)=O

Synonyms: a (2E,5S,6S,7R,8R)-5,6,7-trihydroxy-9-{3-[(2S,3S)-3-hydroxybutan-2-yl]oxiran-2-yl}-3,8-dimethylnon-2-enoyl-[acp]

MetaCyc MmpE-Product

Formed in:
- NADPH + O2 + H+ + MupK-Product <=> H2O + NADP + MmpE-Product (rxn48330)
Consumed in:
- O2 + MmpE-Product <=> H2O + MupW-Product (rxn40533, EC 1.13.12.-)